Ropn1 (MGI:MGI:1923628)
GO-CAM causal activity model. Organism: Mus musculus.

Annotated activities:
- Ropn1 acts causally upstream of or within protein localization to cilium (occurs in cultured cell; input Akap3) [genetic interaction: PMID 23303679]
- Ropn1 acts causally upstream of or within flagellated sperm motility [mutant phenotype: PMID 22021175]
- Ropn1 acts causally upstream of or within cilium organization (occurs in cultured cell) [genetic interaction: PMID 23303679]
- Ropn1 acts causally upstream of or within sperm capacitation [mutant phenotype: PMID 23303679]
- Ropn1 acts causally upstream of or within regulation of protein phosphorylation (occurs in cultured cell) [mutant phenotype: PMID 23303679]
- Ropn1 has protein binding; input Cabyr [physical interaction: PMID 20731842]
Other statements:
- Ropn1 (located in cytoplasm (part of tracheal epithelial cell; part of trachea)) [direct assay: PMID 22021175]
- Ropn1 (located in sperm cytoplasmic droplet (part of sperm)) [direct assay: PMID 11278869]
- Ropn1 (located in sperm principal piece (part of sperm)) [direct assay: PMID 11278869]